Regulon: L20_leader regulon
Species: Thermotoga neapolitana DSM 4359
Database: RegPrecise 3
Biological process: Ribosome biogenesis
Regulator family: RF00558
Regulog: L20_leader - Thermotogales
Regulator type: RNA regulatory element
Size: 3 genes in 1 operons
Method: comparative genomics reconstruction; positions are relative to the first gene's start codon

Regulated operons:
Operon infC-rpmI-rplT
  Element: TAAAAGCAAGTGGAG... at -115 (score 44.2)
  infC (CTN_0869): Translation initiation factor 3
  rpmI (CTN_0868): LSU ribosomal protein L35p
  rplT (CTN_0867): LSU ribosomal protein L20p
